Plastoquinol-9
KEGG compound C16695
Also called: Plastoquinol A

Properties:
- Formula: C53H82O2
- Exact mass: 750.6315
- Mol weight: 751.21

Reactions:
- Plastoquinol-9 + 2 Oxidized plastocyanin + 2 H+ <=> Plastoquinone-9 + 2 Reduced plastocyanin + 4 H+ (R08409, EC 7.1.1.6)
- S-Adenosyl-L-methionine + 2-Methyl-6-solanyl-1,4-benzoquinol <=> S-Adenosyl-L-homocysteine + Plastoquinol-9 (R10709, EC 2.1.1.295)

Pathways:
- Ubiquinone and other terpenoid-quinone biosynthesis (map00130)
- Metabolic pathways (map01100)
- Biosynthesis of secondary metabolites (map01110)
- Biosynthesis of cofactors (map01240)

Modules:
- Plastoquinone biosynthesis, homogentisate + solanesyl-PP => plastoquinol (M00933)

Classification:
- Lipids > PR  Prenol lipids > PR02 Quinones and hydroquinones > PR0201 Ubiquinones

Cross-references:
- PubChem: 51091017
- ChEBI: 28026
- J-GLOBAL: J1.914.166G
